Organism: Homo sapiens

Components:
1. DMD (Dystrophin, UniProt P11532-7)
2. SGCG (Gamma-sarcoglycan, UniProt Q13326)
3. SNTA1 (Alpha-1-syntrophin, UniProt Q13424)
4. SNTB1 (Beta-1-syntrophin, UniProt Q13884)
5. DAG1 processed chain (Dystroglycan 1, UniProt Q14118-PRO_0000021065)
6. DAG1 processed chain (Dystroglycan 1, UniProt Q14118-PRO_0000021066)
7. SSPN (Sarcospan, UniProt Q14714)
8. SGCB (Beta-sarcoglycan, UniProt Q16585)
9. SGCA (Alpha-sarcoglycan, UniProt Q16586)
10. SGCD (Delta-sarcoglycan, UniProt Q92629)
11. DTNA (Dystrobrevin alpha, UniProt Q9Y4J8-2)

PDB structures: 1EG4
Evidence: biological system reconstruction evidence based on inference from background scientific knowledge used in manual assertion (ECO:0005547)
References: PMID 19899002, PMID 29068540

Complex: Dystrophin glycoprotein complex, retinal inner limiting membrane variant
Complex Portal accession: CPX-2455

A plasma membrane transmembrane complex that links the actin cytoskeleton to the extracellular matrix. In the retina the complex is required for correct electrical activity and retina formation and is present in the presynapse.

Properties: In the inner limiting membrane of the retina, the cysteine-rich region and the C terminus of dystrophin isoform Dp71 establish the link with the DGC through binding to DAG1 beta chain and DTNA (Q9Y4J8-2) respectively. The DAG1 beta chain binds to the extracellular DAG1 alpha chain. In addition, DAG1 beta chain associates with SGCD by which the sarcoglycan–sarcospan complex is stabilized at the sarcolemma.

Gene Ontology: structural constituent of muscle (GO:0008307); dystrophin-associated glycoprotein complex (GO:0016010); plasma membrane (GO:0005886)